EC 1.4.3.24: pseudooxynicotine oxidase (BRENDA)
Reaction: 4-(methylamino)-1-(pyridin-3-yl)butan-1-one + H2O + O2 = 4-oxo-4-(pyridin-3-yl)butanal + methylamine + H2O2
Class: Oxidoreductases > Acting on the CH-NH2 group of donors > With oxygen as acceptor
Synonyms: PAO, pseudooxynicotine amine oxidase
MetaCyc pathways: nicotine degradation II (pyrrolidine pathway); nicotine degradation IV

Protein:
- pao (H8ZPX1); Pseudomonas sp., Pseudomonas sp. HZN6 [Qiu 2012]

Substrates and products:
- no substrates: nicotine, gamma-N-methylaminobutanoate, gamma-aminobutanoate, spermidine, spermine, sarcosine, methylamine, dimethylamine, dimethylglycine, and 3-(methylamino)propylamine; Pseudomonas sp., Pseudomonas sp. HZN6 [Qiu 2012]
- 4-(methylamino)-1-(pyridin-3-yl)butan-1-one + H2O + O2 -> 4-oxo-4-(pyridin-3-yl)butanal + methylamine + H2O2; Pseudomonas sp., Pseudomonas sp. HZN6 [Qiu 2012]

Cofactors:
- no FMN detected; Pseudomonas sp. [Qiu 2012]
- FAD (noncovalently bound, 0.5 mol per mol of subunit); Pseudomonas sp. [Qiu 2012]

Inhibitors (-):
- not inhibitory: Ca2+, Mg2+, Mn2+, Ni2+, Zn2+; Pseudomonas sp. [Qiu 2012]
- Ag+ (strong inhibition); Pseudomonas sp. [Qiu 2012]
- Co2+ (strong inhibition); Pseudomonas sp. [Qiu 2012]
- Cu2+ (strong inhibition); Pseudomonas sp. [Qiu 2012]

KM:
- 0.247 mM for 4-(methylamino)-1-(pyridin-3-yl)butan-1-one (pH 8.0, temperature not specified in the publication); Pseudomonas sp. [Qiu 2012]

kcat:
- 151 s-1 for 4-(methylamino)-1-(pyridin-3-yl)butan-1-one (pH 8.0, temperature not specified in the publication); Pseudomonas sp. [Qiu 2012]

Function:
- physiological function (gene disruption mutant strain is unable to use nicotine as the sole carbon source and accumulates pseudooxynicotine); Pseudomonas sp. [Qiu 2012]

Subunits:
- x * 54101, calculated, x * 55000, SDS-PAGE, His-tagged recombinant protein; Pseudomonas sp. [Qiu 2012]

Molecular weight:
- 54101 Da (x * 54101, calculated, x * 55000, SDS-PAGE, His-tagged recombinant protein); Pseudomonas sp. [Qiu 2012]
- 55000 Da (x * 54101, calculated, x * 55000, SDS-PAGE, His-tagged recombinant protein); Pseudomonas sp. [Qiu 2012]

pH optimum:
- 8; Pseudomonas sp. [Qiu 2012]

Temperature optimum:
- 35 °C; Pseudomonas sp. [Qiu 2012]

Cloning:
- expression in Escherichia coli; Pseudomonas sp. [Qiu 2012]

Names used:
- PAO; Pseudomonas sp. [Qiu 2012]
- pseudooxynicotine amine oxidase; Pseudomonas sp. [Qiu 2012]

References:
[Qiu 2012] Qiu, J.; Ma, Y.; Wen, Y.; Chen, L.; Wu, L.; Liu, W. Functional identification of two novel genes from Pseudomonas sp. strain HZN6 involved in the catabolism of nicotine (2012), Appl. Environ. Microbiol., 78, 2154-2160.